Birc3: innate immunity interactions
Curated in InnateDB. Organism: Mus musculus.

Rela physically associates with Birc3 promoter (physical association). chromatin immunoprecipitation assay, B cell, bone marrow, PMID 25362179
Relb physically associates with Birc3 promoter (physical association). chromatin immunoprecipitation assay, B cell, bone marrow, PMID 25362179